Pathway: fatty acid biosynthesis
Organism: Shewanella pealeana (strain ATCC 700345 / ANG-SQ1)

Class: Lipid metabolism

Member: 3-hydroxydecanoyl-[acyl-carrier-protein] dehydratase, gene fabA (Spea_1951), UniProt A8H3Y6, EC 4.2.1.59, 5.3.3.14
  a (3R)-hydroxyacyl-[ACP] = a (2E)-enoyl-[ACP] + H2O [RHEA:13097]
  (3R)-hydroxydecanoyl-[ACP] = (2E)-decenoyl-[ACP] + H2O [RHEA:41860]
  (2E)-decenoyl-[ACP] = (3Z)-decenoyl-[ACP] [RHEA:23568]
  Location: Cytoplasm
  Function: Necessary for the introduction of cis unsaturation into fatty acids. Catalyzes the dehydration of (3R)-3-hydroxydecanoyl-ACP to E-(2)-decenoyl-ACP and then its isomerization to Z-(3)-decenoyl-ACP. Can catalyze the dehydratase reaction for beta-hydroxyacyl-ACPs with saturated chain lengths up to 16:0, being most active on intermediate chain length.
  Evidence for the pathway: by sequence model
Member: Enoyl-[acyl-carrier-protein] reductase [NADH], gene fabV (Spea_2676), UniProt A8H609, EC 1.3.1.9
  a 2,3-saturated acyl-[ACP] + NAD(+) = a (2E)-enoyl-[ACP] + NADH + H(+) [RHEA:10240]
  Function: Involved in the final reduction of the elongation cycle of fatty acid synthesis (FAS II). Catalyzes the reduction of a carbon-carbon double bond in an enoyl moiety that is covalently linked to an acyl carrier protein (ACP).
  Evidence for the pathway: by sequence model
